A compound

Properties
- Formula: C21H27NO15
- Exact mass: 533.1381
- Mol weight: 533.44

Reactions
- cyclo-Dopa 5-O-glucoside + UDP-glucuronate <=> this compound + UDP (R08817, EC 2.4.1.-)
- this compound + Betalamic acid <=> Amaranthin + H2O (R08818)

Pathways
- Betalain biosynthesis (map00965)
- Biosynthesis of secondary metabolites (map01110)

Name of this compound: cyclo-Dopa-glucuronylglucoside
KEGG compound C17752

Cross-references
- PubChem: 96024079
